Reduced number of oligodendrocytes leads to Hypomyelination
Key event relationship 3190, AOP-Wiki
Upstream event: Reduced number of oligodendrocytes
Downstream event: Hypomyelination

Part of:
- Reduced oligodendrocyte differentiation during neurodevelopment leading to impaired learning and memory (AOP 525)